# Synaptotagmin Domain-containing (SynapD) Superfamily (Transporter Classification Database)

Several proteins in TCDB contain one or two ~100 aa synaptotagmin domains that are involved in calcium and receptor signalling as well as intracellular lipid transport (Pinheiro et al., 2016; PMID# 27731902).
8.A.30 - The Nedd4-Family Interacting Protein-2 (Nedd4) Family
8.A.78 - The Insulin Secretion-regulating Lipid Transporter TMEM24 (TMEM24) Family
9.A.48 - The Unconventional Protein Secretion (UPS) System Family
9.A.57 - The Extended-Synaptotagmin (E-Syt) Family